Reaction: GDP + Polyprenyl-mannose = GDP-alpha-D-mannose + dimethylallyl diphosphate
Not balanced or not checked.

The same reaction in each source database:
- ModelSEED: GDP-mannose + DMAPP = GDP + Polyprenyl-mannose

Names: Polyprenol-monophosphomannose-synthase; PPMS

Source identifiers: ModelSEED rxn13530
MetaNetX MNXR137571
